Compound: Cynaropicrin
KEGG compound C09385

## Properties
* Formula: C19H22O6
* Exact mass: 346.1416
* Mol weight: 346.37

## Classification
* Phytochemical compounds > Terpenoids > Sesquiterpenoids (C15) > Guaianolide

## Cross-references
* CAS: 35730-78-0
* PubChem: 11576
* ChEBI: 4038
* KNApSAcK: C00003243
* J-GLOBAL: J17.402E
